Kinetic measurements of one enzymatic reaction
Escherichia coli: glutamate---tRNA ligase (EC 6.1.1.17), gltX (P04805). Source: The zinc-binding site of a class I aminoacyl-tRNA synthetase is a SWIM domain that modulates amino acid binding via the tRNA acceptor arm (PMID 14764088).
  forward direction; Kd(tRNA(Glu)) 4.4e-08 ± 1.1e-08 M
  forward direction; Kd(tRNA(Glu)) 8.5e-08 ± 2e-08 M

Reaction: tRNA(Glu) + GluRS <-> Enzyme-ligand complex (SABIO-RK)